A drug

Properties
* Formula: C26H25N3O4
* Exact mass: 443.1845
* Mol weight: 443.49

Efficacy
* Antineoplastic, Receptor tyrosine kinase inhibitor

Targets
* FGFR1 (CD331)
* FGFR2 (CD332)
* VEGFR1 (FLT1)
* VEGFR2 (KDR)
* VEGFR3 (FLT4)

Pathways of the targets
* MAPK signaling pathway (hsa04010)
* PI3K-Akt signaling pathway (hsa04151)
* Pathways in cancer (hsa05200)

This drug is Lucitanib (USAN/INN).
KEGG drug D11762

Classification
* Target-based classification of drugs > Protein kinases > Receptor tyrosine kinases (RTK) > FGFR family > FGFR1 (CD331)
* Target-based classification of drugs > Protein kinases > Receptor tyrosine kinases (RTK) > FGFR family > FGFR2 (CD332)
* Target-based classification of drugs > Protein kinases > Receptor tyrosine kinases (RTK) > VEGFR family > VEGFR1 (FLT1)
* Target-based classification of drugs > Protein kinases > Receptor tyrosine kinases (RTK) > VEGFR family > VEGFR2 (KDR)
* Target-based classification of drugs > Protein kinases > Receptor tyrosine kinases (RTK) > VEGFR family > VEGFR3 (FLT4)

Comment
* Treatment of solid tumors

Cross-references
* CAS: 1058137-23-7
* PubChem: 405226628
* PDB-CCD: 3ZC[PDBj]
